Curated chemical-gene interactions, Comparative Toxicogenomics Database
Organism: Homo sapiens

The compound results in increased expression of mRNA:
- ATF3, DNAJB4, GCLM, HSPA6 (PMID 23999411)
- CXCL8 (PMID 21920952)
- HMOX1 (PMID 26244607)
- IL1B (PMID 33715048)

The compound results in increased expression of protein:
- IL18 (PMID 23063874)

Effects on cell and tissue processes:
- the compound results in increased keratinocyte activation, in Keratinocytes, Cell Line (PMID 26796489)
- the compound results in increased positive regulation of transcription from RNA polymerase II promoter in response to oxidative stress, in Keratinocytes, Cell Line (PMID 26796489, 32335162)

Compound: 1,2-dibromo-2,4-dicyanobutane (MeSH C039411)
